Relations of Homo sapiens CNGA3 in NCI Pathway Interaction Database, through Pathway Commons
Pathway Commons derived these pairs by rule from the database's reactions. Any PMIDs belong to those reactions, and may not test the pair.

CNGA3 catalyses a step that follows the step catalysed by AGT [PMID 1883394, 8125934, 9846481, 10677043, 11287959, 11355880 and 11 more]; PTP4A3 [PMID 1883394, 8125934, 9846481, 10677043, 11287959, 11355880 and 11 more].